Caption: CD73 is a ubiquitously expressed ecto-nucleotidase of the purine metabolism pathway. As a glycosylphosphatidylinositol (GPI) -anchored glycoprotein on the plasma membrane, CD73 works in tandem with ectonucleoside triphosphate diphosphohydrolase-1 (CD39), which breaks down adenosine triphosphate (ATP) to form adenosine 5’-monophosphate (AMP) in a two-step process. Alternatively, AMP can be generated via direct conversion from ATP by the enzyme ecto-nucleotide pyrophosphatase/phosphodiesterase-1 (ENPP1). CD73 is the major enzyme that dephosphorylates AMP to generate extracellular adenosine (Ado), but this reaction can also be carried out by tissue non-specific alkaline phosphatase (TNAP) or prostatic acid phosphatase (PAP). CD73-generated adenosine directly exerts tissue-specific functions by binding to four different types of G-coupled adenosine receptors (AdoR), which regulate oxygen supply/demand ratios, inflammation and angiogenesis in a receptor-dependent manner. Additionally, adenosine is transported into the cytoplasm through equilibrative and concentrative nucleoside transporters (ENTs and CNTs). Due to its role in inflammatory responses and tumor growth and metastasis, small molecule inhibitors and monoclonal antibodies against CD73 are currently being tested in clinical trials for cancer immunotherapy and COVID-19 therapy.
Paper: The elegant complexity of mammalian ecto-5’-nucleotidase (CD73). Karel P. Alcedo, et al. Trends Cell Biol. ;31(10):829-842. PMC8448938, F1
Pathway figure: CD73 is an Essential Component of Purinergic Signaling and a Disease Target
